EC 3.4.24.11: neprilysin (BRENDA) (part 2 of 9)
Reaction: preferential cleavage of polypeptides between hydrophobic residues, particularly with Phe or Tyr at P1'

Protein (continued):
- MME (P08473); Homo sapiens [Oefner 2007, Leuchte 2015, Kuruppu 2014, Park 2013, Marr 2014, Pope 2014, Sato 2012, Sexton 2012, Morisaki 2013, Webster 2014, Chin-Chan 2015, Poras 2017, McKinnie 2016, Hornung 2019, Moss 2018, Ul-Haq 2016, Becker 2018, Chen 2016, Burrell 2016, Schiering 2016]
- Mme (Q61391); Mus musculus [Marr 2014, Morisaki 2013, Becker 2018]
- Nep4 (Q9I7I4); Drosophila melanogaster [Meyer 2009]

Natural substrates and products:
- NEP-1 plays an important role in the regulation of nematode locomation. NEP-1 is a central component that controls the neuronal innervation of pharyngeal pumping in Caenorhabditis elegans; Caenorhabditis elegans [Spanier 2005]
- catabolism of atrial and brain natriuretic peptide is independent of neutral endopeptidase. One or more other peptidase degrade atrial natriuretic peptide or brain natriuretic peptide in the heart, lungs and kidney; Mus musculus [Walther 2004]
- could play an important role in the hydrolysis of neuropeptides; Sus scrofa [Matsas 1983]
- elevation of the enzyme activity in serum from underground coal miners exposed to chronic inhalation of coal mine dust particles. The enzyme reflects the chronic pulmonary inflammatory state induced by coalmine dust exposure, and so may be a marker of lung injury; Homo sapiens [Soleilhac 1996]
- induction of neutral endopeptidase (NEP) activity of SK-N-SH cells by natural compounds from green tea. Caffeine leads to an increase in specific cellular neutral endopeptidase activity more than theophylline, theobromine or theanine. The combination of epigallocatechin and epigallocatechingallate with caffeine, theobromine or theophylline induces cellular neutral endopeptidase activity. The enhancement of cellular neutral endopeptidase activity by green tea extract and its natural products might be correlated with an elevated level of intracellular cyclic adenosine monophosphate; Homo sapiens [Ayoub 2006]
- neutral endopeptidase 24.11/CD10 suppresses the progression of ovarian carcinomas; Homo sapiens [Kajiyama 2005]
- neutral endopeptidase inhibition has natriuretic and aquaretic actions in cirrhosis without any effect on blood pressure and kidney perfusion due to a significant overexpression of thgis enzyme in renal cortex; Rattus norvegicus [Sansoe 2006]
- nicastrin controls neprilysin at a transcriptional level by contributing to the production of the beta-amyloid precursor protein intracellular domain with the gamma-secretase complex; Mus musculus [Pardossi-Piquard 2006]
- physiological role in metabolism of insect peptides at the synapse; Schistocerca gregaria [Isaac 1988]
- the enzyme degrades a wide range of peptide substrates, physiologically relevant peptides are such as enkephalins, tachykinins, and natriuretic peptides; Homo sapiens [Webster 2014]
- the enzyme directly interacts with phosphatidylserine and cardiolipin but not with cholesterol; Homo sapiens [Sato 2012]
- the enzyme has broader substrate specificity and is a peptidase capable of cleaving a variety of physiological peptides; Homo sapiens [Sexton 2012]
- the enzyme is involved in the processing of other peptide hormones; Homo sapiens [Hupe-Sodmann 1995]
- the enzyme is responsible for the difference in metabolism of sulfated and unsulfated gastrin in human circulation; Homo sapiens [Pauwels 1989]
- the enzyme is the major inactivator of enkephalin in brain; Homo sapiens, Rattus norvegicus, Oryctolagus cuniculus [Erdös 1989]
- the enzyme may participate in the regulation of blood pressure and water and sodium excretion through inactivation of kinins; Homo sapiens, Rattus norvegicus, Sus scrofa, Oryctolagus cuniculus [Erdös 1989]
- the enzyme may play an important role as regulator of plasma-derived peptides in the nephron; Canis lupus familiaris [Landry 1993]
- adrenomedullin + H2O -> ?; Homo sapiens [Schiering 2016]
- amyloid beta peptide + H2O -> ?; Homo sapiens [Park 2013, Sato 2012, Chin-Chan 2015]
- amyloid beta peptide + H2O -> ? (degradation); Homo sapiens [Pope 2014, Webster 2014]
- amyloid beta peptide Abeta42 + H2O -> ? (the peptide primarily undergoes degradation by NEP in vivo in the brain); Rattus norvegicus [Marr 2014]
- amyloid beta peptide1-40 + H2O -> ? (degradation); Homo sapiens [Webster 2014]
- amyloid beta peptide1-40 + H2O -> ? (multiple cleavage sites); Homo sapiens [Sexton 2012]
- amyloid beta peptide1-42 + H2O -> ?; Homo sapiens [Chin-Chan 2015]
- amyloid beta peptide1-42 + H2O -> ? (degradation); Homo sapiens [Webster 2014]
- amyloid beta peptide1-42 + H2O -> ? (multiple cleavage sites); Homo sapiens [Sexton 2012]
- amyloid-beta + H2O -> ?; Homo sapiens [Moss 2018, Chen 2016]
- amyloid-beta + H2O => ? (degradation); Homo sapiens [Becker 2018]
- amyloid-beta1-40 + H2O => ? (degradation); Mus musculus [Becker 2018]
- amyloid-beta1-42 + H2O => ? (degradation); Mus musculus [Becker 2018]
- Atrial natriuretic factor + H2O -> ? (dominant enzyme in the hydrolysis of atrial natriuretic factor); Rattus norvegicus [Stephenson 1988]
- atrial natriuretic peptide + H2O -> ?; Homo sapiens [Schiering 2016]
- bradykinin + H2O -> ?; Homo sapiens [Kuruppu 2014, Moss 2018, Schiering 2016]
- brain natriuretic peptide + H2O -> ?; Homo sapiens [Schiering 2016]
- Elastin + H2O -> ?; Homo sapiens, Rattus norvegicus, Mus musculus [Morisaki 2013]
- endothelin-1 + H2O -> ?; Homo sapiens [Moss 2018, Schiering 2016]
- enkephalin + H2O -> ?; Homo sapiens [Moss 2018]
- fibrinogen + H2O -> fibrin + ? (inactivation, mechanism of NEP-mediated inactivation of fibrinogen through cleavage of the N-termini of the Aalpha- and Bbeta-chains of fibrinogen thereby significantly impairing initiation of fibrin formation by thrombin, overview); Homo sapiens [Burrell 2016]
- Glucagon + H2O -> ? (NEP24.11 is an important mediator of the degradation of both endogenous and exogenous glucagon in vivo); Sus scrofa [Trebbien 2004]
- insulin + H2O -> ?; Homo sapiens [Moss 2018]
- insulin B chain + H2O -> ? (multiple cleavage sites); Homo sapiens [Sexton 2012]
- leucine5-enkephalin + H2O -> ? (Tyr-Gly-Gly-Phe-Leu is cleaved at the Gly-Phe bond by the wild-type enzyme); Homo sapiens [Sexton 2012]
- N-formyl-L-Met-Leu-Phe + H2O -> ? (the enzyme may play an important role in modulating chemotactic response by cleavage of the chemotactic substance N-formyl-Met-Leu-Phe); Homo sapiens [Painter 1988]
- Na,K-ATPase alpha subunit + H2O -> ?; Oryctolagus cuniculus [Groubman 2010]
- neuropeptide Y + H2O -> truncated neuropeptide Y + C-terminal fragments of neuropeptide Y (product: neuropeptide Y 21-36 and 31-36 are the most abundant fragments generated in vivo); Homo sapiens [Rose 2009]
- neurotensin + H2O -> ?; Homo sapiens [Moss 2018]
- pulmonary vasodilative vasoactive intestinal peptide + H2O -> ? (rapid inactivation); Homo sapiens [Leuchte 2015]
- Substance P + H2O -> ?; Homo sapiens [Moss 2018]

Substrates and products:
- NEP degrades murine amyloid-beta faster than human amyloid-beta, observed with full-length amyloid-beta containing 40 or 42 amino acids (Abeta1-40 and Abeta1-42) and a truncated form (Abeta4-15), which contains one of the main NEP cleavage sites for amyloid-beta (between positions 9 and 10), harbours all three amino acid differences between murine and human amyloid-beta sequences, and is less prone to aggregation and thus might be a simpler model to investigate amyloid-beta biochemistry. Murine amyloid-beta has a far lower propensity to aggregate than human amyloid-beta. Amyloid-beta degradation products formed during NEP incubation are identified by mass spectrometry, analysis of predominant NEP cleavage sites detected by mass spectrometry for human and murine amyloid-beta1-42 and amyloid-beta.4-15. In addition to the amyloid-beta4-9 fragment, di- and tetra-peptides amyloid-beta18-19 and amyloid-beta39-42 are also observed; Mus musculus [Becker 2018]
- a quenched fluorogenic peptide substrate containing the first seven residues of the Abeta peptide plus a C-terminal Cysteine residue is synthesized to detect neprilysin activity. A fluorophore is attached to the C-terminal Cysteine and its fluorescence is quenched by a quencher linked to the N-terminus of the peptide; Homo sapiens [Chen 2010]
- activity measurement optimization using the synthetic fluorogenic peptide substrates, evaluation and kinetics, overview; Homo sapiens [Chen 2016]
- analysis of intact amyloid-beta peptides and their NEP cleavage products by mass spectrometry. 73% of amyloid-beta4-40, 31% of amyloid-beta4-42, 45% of amyloid-beta1-40, and 18% of amyloid-beta1-42 degradation resulting from NEP catalyzed hydrolysis. Amyloid-beta4-9/amyloid-beta1-9, amyloid-beta10-17, and amyloid-beta20-30 are the major enzymatic products; Homo sapiens [Hornung 2019]
- human neprilysin-2 has a more restricted substrate specificity compared to human neprilysin with less activity against several vasoactive peptides; Homo sapiens [Marr 2014]
- hydrolysis of polypeptides between hydrophobic residues; Homo sapiens [Miners 2006]
- in vitro NEP proteolysis generates fragments that lack the ability to bind to the apelin receptor, NEP fully inactivates apelin; Homo sapiens [McKinnie 2016]
- murine amyloid-beta has a far lower propensity to aggregate than human amyloid-beta. Amyloid-beta degradation products formed during NEP incubation are identified by mass spectrometry, analysis of predominant NEP cleavage sites detected by mass spectrometry for human and murine amyloid-beta1-42 and amyloid-beta.4-15. In addition to the amyloid-beta4-9 fragment, di- and tetra-peptides amyloid-beta18-19 and amyloid-beta39-42 are also observed; Homo sapiens [Becker 2018]
- no activity with angiotensin (1-7); Homo sapiens [Rice 2004]
- (7-methoxycoumarin-4-yl)acetyl-Arg-Pro-Pro-Gly-Phe-Ser-Ala-Phe-Lys-(2,4-dinitrophenyl) + H2O -> (7-methoxycoumarin-4-yl)acetyl-Arg-Pro-Pro-Gly-Phe-Ser-Ala + Phe-Lys-(2,4-dinitrophenyl) (bradykinin-based quenched fluorescent substrate assay); Homo sapiens [Kuruppu 2014]
- 2 KFRRQRPRLSHKGPMPF + 2 H2O => KFRRQRPR + LSHKGPMPF + KFRRQRPRL + SHKGPMPF; Homo sapiens [McKinnie 2016]
- 2 LVQPRGSRNGPGPWQGGRRKFRRQRPRLSHKGPMPF + 2 H2O => LVQPRGSRNGPGPWQGGRRKFRRQRPRL + SHKGPMPF + LVQPRGSRNGPGPWQGGRRKFRRQRPR + LSHKGPMPF; Homo sapiens [McKinnie 2016]
- 2 pGlu-RPRLSHKGPMPF + 2 H2O => pGlu-RPRL + pGlu-RPR + SHKGPMPF + LSHKGPMPF; Homo sapiens [McKinnie 2016]
- 2-aminobenzoyl-ARFK-2,4-dinitrophenyl ester + H2O => 2-aminobenzoyl-AR + FK-2,4-dinitrophenyl ester; Homo sapiens [Barros 2007]
- 2-aminobenzoyl-DRFK-2,4-dinitrophenyl ester + H2O => 2-aminobenzoyl-DR + FK-2,4-dinitrophenyl ester; Homo sapiens [Barros 2007]
- 2-aminobenzoyl-FRFK-2,4-dinitrophenyl ester + H2O => 2-aminobenzoyl-FR + FK-2,4-dinitrophenyl ester; Homo sapiens [Barros 2007]
- 2-aminobenzoyl-HRFK-2,4-dinitrophenyl ester + H2O => 2-aminobenzoyl-HR + FK-2,4-dinitrophenyl ester; Homo sapiens [Barros 2007]
- 2-aminobenzoyl-IRFK-2,4-dinitrophenyl ester + H2O => 2-aminobenzoyl-IR + FK-2,4-dinitrophenyl ester; Homo sapiens [Barros 2007]
- 2-aminobenzoyl-KRFK-2,4-dinitrophenyl ester + H2O => 2-aminobenzoyl-KR + FK-2,4-dinitrophenyl ester; Homo sapiens [Barros 2007]
- 2-aminobenzoyl-LRFK-2,4-dinitrophenyl ester + H2O => 2-aminobenzoyl-LR + FK-2,4-dinitrophenyl ester; Homo sapiens [Barros 2007]
- 2-aminobenzoyl-NRFK-2,4-dinitrophenyl ester + H2O => 2-aminobenzoyl-NR + FK-2,4-dinitrophenyl ester; Homo sapiens [Barros 2007]
- 2-aminobenzoyl-RAFK-2,4-dinitrophenyl ester + H2O => 2-aminobenzoyl-RA + FK-2,4-dinitrophenyl ester; Homo sapiens [Barros 2007]
- 2-aminobenzoyl-RDFK-2,4-dinitrophenyl ester + H2O => 2-aminobenzoyl-RD + FK-2,4-dinitrophenyl ester; Homo sapiens [Barros 2007]
- 2-aminobenzoyl-REFK-2,4-dinitrophenyl ester + H2O => 2-aminobenzoyl-RE + FK-2,4-dinitrophenyl ester; Homo sapiens [Barros 2007]
- 2-aminobenzoyl-rGF-N-(2,4-dinitrophenyl)ethylenediamine + H2O => 2-aminobenzoyl-D-Arg-Gly + Phe-N-(2,4-dinitrophenyl)ethylenediamine; Homo sapiens [Barros 2007]
- 2-aminobenzoyl-RGFK(Dnp)-OH + H2O => 2-aminobenzoyl-RG + FK-2,4-dinitrophenyl ester; Homo sapiens [Barros 2007]
- 2-aminobenzoyl-RGFK-2,4-dinitrophenyl amide + H2O => 2-aminobenzoyl-RG + FK-2,4-dinitrophenyl amide; Homo sapiens [Barros 2007]
- 2-aminobenzoyl-RGFK-2,4-dinitrophenyl ester + H2O => 2-aminobenzoyl-RG + FK-2,4-dinitrophenyl ester; Homo sapiens [Barros 2007]
- 2-aminobenzoyl-rGL-N-(2,4-dinitrophenyl)ethylenediamine + H2O => 2-aminobenzoyl-D-Arg-Gly + Leu-N-(2,4dinitrophenyl)ethylenediamine; Homo sapiens [Barros 2007]
- 2-aminobenzoyl-rGV-N-(2,4-dinitrophenyl)ethylenediamine + H2O => 2-aminobenzoyl-D-Arg-Gly + Val-N-(2,4-dinitrophenyl)ethylenediamine; Homo sapiens [Barros 2007]
- 2-aminobenzoyl-RHFK-2,4-dinitrophenyl ester + H2O => 2-aminobenzoyl-RH + FK-2,4-dinitrophenyl ester; Homo sapiens [Barros 2007]
- 2-aminobenzoyl-RKFK-2,4-dinitrophenyl ester + H2O => 2-aminobenzoyl-RK + FK-2,4-dinitrophenyl ester; Homo sapiens [Barros 2007]
- 2-aminobenzoyl-RNFK-2,4-dinitrophenyl ester + H2O => 2-aminobenzoyl-RN + FK-2,4-dinitrophenyl ester; Homo sapiens [Barros 2007]
- 2-aminobenzoyl-RPFK-2,4-dinitrophenyl ester + H2O => 2-aminobenzoyl-RP + FK-2,4-dinitrophenyl ester; Homo sapiens [Barros 2007]
- 2-aminobenzoyl-RQFK-2,4-dinitrophenyl ester + H2O => 2-aminobenzoyl-RQ + FK-2,4-dinitrophenyl ester; Homo sapiens [Barros 2007]
- 2-aminobenzoyl-RRFK-2,4-dinitrophenyl amide + H2O => 2-aminobenzoyl-RR + FK-2,4-dinitrophenyl amide; Homo sapiens [Barros 2007]
- 2-aminobenzoyl-RRFK-2,4-dinitrophenyl ester + H2O => 2-aminobenzoyl-RR + FK-2,4-dinitrophenyl ester; Homo sapiens [Barros 2007]
- 2-aminobenzoyl-rRL-N-(2,4-dinitrophenyl)ethylenediamine + H2O => 2-aminobenzoyl-D-Arg-L-Arg + Leu-N-(2,4-dinitrophenyl)ethylenediamine; Homo sapiens [Barros 2007]
- 2-aminobenzoyl-RSFK-2,4-dinitrophenyl ester + H2O => 2-aminobenzoyl-RS + FK-2,4-dinitrophenyl ester; Homo sapiens [Barros 2007]
- 2-aminobenzoyl-rSL-N-(2,4-dinitrophenyl)ethylenediamine + H2O => 2-aminobenzoyl-D-Arg-L-Ser + Leu-N-(2,4-dinitrophenyl)ethylenediamine; Homo sapiens [Barros 2007]
- 2-aminobenzoyl-RTFK-2,4-dinitrophenyl ester + H2O => 2-aminobenzoyl-RT + FK-2,4-dinitrophenyl ester; Homo sapiens [Barros 2007]
- 2-aminobenzoyl-SRFK-2,4-dinitrophenyl ester + H2O => 2-aminobenzoyl-SR + FK-2,4-dinitrophenyl ester; Homo sapiens [Barros 2007]
- 2-aminobenzoyl-TRFK-2,4-dinitrophenyl ester + H2O => 2-aminobenzoyl-TR + FK-2,4-dinitrophenyl ester; Homo sapiens [Barros 2007]
- 2-aminobenzoyl-VRFK-2,4-dinitrophenyl ester + H2O => 2-aminobenzoyl-VR + FK-2,4-dinitrophenyl ester; Homo sapiens [Barros 2007]
- 2-aminobenzoyl-WRFK-2,4-dinitrophenyl ester + H2O => 2-aminobenzoyl-WR + FK-2,4-dinitrophenyl ester; Homo sapiens [Barros 2007]
- 2-aminobenzoyl-YRFK-2,4-dinitrophenyl ester + H2O => 2-aminobenzoyl-YR + FK-2,4-dinitrophenyl ester; Homo sapiens [Barros 2007]
- Abz-QRPRLSH-(3-nitro)Tyr + H2O => Abz-QRPRL + Ser-His-(3-nitro)Tyr; Homo sapiens [McKinnie 2016]
- adrenocorticotropic hormone + H2O -> ?; Lactococcus lactis [Lian 1996]
- Ala-Leu-enkephalin + H2O -> ?; Oryctolagus cuniculus [Dion 1997]
- Aldolase + H2O -> ?; Mus musculus [Beynon 1981]
- alpha-endorphin + H2O -> ?; Homo sapiens [Webster 2014]
- alpha-neoendorphin + H2O -> ?; Homo sapiens, Rattus norvegicus, Oryctolagus cuniculus, Lactococcus lactis [Erdös 1989, Lian 1996]
- amyloid beta peptide + H2O -> ?; Homo sapiens [Webster 2014]
- amyloid beta peptide + H2O -> ? (cleavage sites, overview); Homo sapiens [Sexton 2012]
- amyloid beta peptide1-40 + H2O -> ? (multiple cleavage sites, product peaks corresponding to Abeta1-16, Abeta1-17, Abeta10-17, Abeta20-28, Abeta20-29, and Abeta20-30. The C-terminal products result from the cleavages at K28-G29, G29-A30, and A30-I31. These products are derived from the trans-membrane region of the amyloid precursor protein (APP) from which Abeta is formed and are rather hydrophobic); Homo sapiens [Sexton 2012]
- amyloid beta peptide1-40 + H2O -> amyloid beta peptide Asp1-Lys16 + amyloid beta peptide Asp1-Leu17 + amyloid beta peptide Asp1-Phe19 (the wild-type enzyme cleaves Ab1-40 predominantly at Lys16-Leu17, Leu17-Val18 and Phe19-Phe20. The mutant G399V/G714K cleaves preferentially at Phe20-Ala21; product: main cleavage fragments after 60 min with the wild-type enzyme. After 360 min these fragments are degraded further, accompanied by the appearance of Val12-Leu17 and Tyr10-Leu17 fragments); Homo sapiens [Webster 2014]
- amyloid beta peptide1-42 + H2O -> ?; Homo sapiens [Webster 2014]
- amyloid beta(1-40) mutant A21G + H2O -> ? (Flemish variant of amyloid beta. Decreased degradation by neprilysin compared to either wild-type peptide or the other mutant peptides); Homo sapiens [Betts 2008]
- amyloid beta(1-40) mutant D23N + H2O -> ? (Iowa variant of amyloid beta); Homo sapiens [Betts 2008]
- amyloid beta(1-40) mutant E22G + H2O -> ? (Arctic variant of amyloid beta); Homo sapiens [Betts 2008]
- amyloid beta(1-40) mutant E22K + H2O -> ? (Italian variant of amyloid beta); Homo sapiens [Betts 2008]
- amyloid beta(1-40) mutant E22Q + H2O -> ? (Dutch variant of amyloid beta); Homo sapiens [Betts 2008]
- amyloid beta(1-40) peptide + H2O -> ?; Homo sapiens [Betts 2008]
- amyloid-beta(1-7)AAC + H2O -> ? (a synthetic peptide, design and synthesis of a quenched fluorogenic peptide substrate qf-Abeta(1-7)AAC (with the sequence VHHQKAAC), which has a fluorophore, Alexa-350, linked to the side-chain of its C-terminal cysteine and a quencher, Dabcyl, linked to its N-terminus); Homo sapiens [Chen 2016]
- amyloid-beta(12-16)AAC + H2O -> ? (a synthetic peptide, design and synthesis of a quenched fluorogenic peptide substrate qf-Abeta(12-16)AAC (with the sequence VHHQKAAC), which has a fluorophore, Alexa-350, linked to the side-chain of its C-terminal cysteine and a quencher, Dabcyl, linked to its N-terminus. This peptide emits strong fluorescence upon cleavage. qf-Abeta(12-16)AAC is more sensitive to NEP than the previously reported peptide substrates, so that concentrations of NEP as low as 0.03 nM can be detected at peptide concentration of 0.002 mM); Homo sapiens [Chen 2016]
- amyloid-beta1-40 + H2O -> ? (a synthetic peptide); Homo sapiens [Hornung 2019]
- amyloid-beta1-42 + H2O -> ? (a synthetic peptide); Homo sapiens [Hornung 2019]
- amyloid-beta4-40 + H2O -> ? (a synthetic peptide); Homo sapiens [Hornung 2019]
- amyloid-beta4-42 + H2O -> ? (a synthetic peptide); Homo sapiens [Hornung 2019]
- angiotensin + H2O -> ?; Homo sapiens [Webster 2014]
- angiotensin I + H2O -> ?; Rattus norvegicus, Homo sapiens, Oryctolagus cuniculus, Lactococcus lactis [Stephenson 1988, Erdös 1989, Lian 1996, Welches 1993, Rice 2004]
- angiotensin I + H2O -> ? (51.6% degradation); Drosophila melanogaster [Meyer 2009]
- angiotensin II + H2O -> ?; Rattus norvegicus, Homo sapiens, Oryctolagus cuniculus [Stephenson 1988, Erdös 1989, Rice 2004]
- angiotensin III + H2O -> ?; Rattus norvegicus [Stephenson 1988]
- angiotensin(1-9) + H2O -> ?; Homo sapiens [Rice 2004]
- Arg-Pro-Lys-Pro-Gln-Gln-Phe-Phe-Gly-Leu-Met-NH2 + H2O -> ?; Rattus norvegicus, Homo sapiens, Sus scrofa, Oryctolagus cuniculus, Lactococcus lactis [Stephenson 1988, Erdös 1989, Kenny 1985, Turner 1985, Matsas 1984a, Lian 1996, Welches 1993]
- Arg-Pro-Lys-Pro-Gln-Gln-Phe-Phe-Gly-Leu-Met-NH2 + H2O -> ? (i.e. substance P, seven peptides are produced); Sus scrofa [Matsas 1983]
- Arg-vasopressin + H2O -> ?; Homo sapiens [Webster 2014]
- Asp-Tyr(SO3H)-Met-Gly-Trp-Met-Asp-PheNH2 + H2O -> ?; Homo sapiens, Rattus norvegicus, Sus scrofa, Oryctolagus cuniculus [Pauwels 1989, Erdös 1989, Turner 1985]
- Asp-Tyr(SO3H)-Met-Gly-Trp-Met-Asp-PheNH2 + H2O -> ? (i.e. cholecystokinin-8, two distinct cleavage sites: Asp-Tyr(SO3H)-Met-Gly-/-Trp-Met-Asp-/-PheNH2, the splitting of the Asp7-Phe8NH2 bond proceeds 4-times more rapidly than the Gly4-Trp5 bond); Sus scrofa [Matsas 1984b]
- Atrial natriuretic factor + H2O -> ?; Rattus norvegicus, Homo sapiens, Oryctolagus cuniculus [Stephenson 1988, Erdös 1989, Kanazawa 1992, Schulz 1991]
- Atrial natriuretic factor + H2O -> ? (human alpha atrial natriuretic peptide/cardiodilatin shows a single major cleavage site within the disulfide-linked loop between Cys and Phe in position 7 and 8); Canis lupus familiaris [Vogt-Schaden 1989]
- Atrial natriuretic factor + H2O -> ? (seven sites of hydrolysis: Arg4-Ser5, Cys7-Phe8, Arg11-Met12, Arg14-Ile15, Gly16-Ala17, Gly-20-Leu21, Ser25-Phe26. The initial attack takes place at a bond within the disulfide-linked loop and produces a peptide having the same amino acid composition as intact atrial natriuretic factor); Homo sapiens [Vanneste 1988]
- atrial natriuretic peptide + H2O -> ?; Rattus norvegicus [Sansoe 2006]
- atrial natriuretic peptide + H2O -> ? (no activity with brain natriuretic peptide); Mus musculus [Walther 2004]
- azocasein + H2O -> ?; Mus musculus [Beynon 1981]
- Azocoll + H2O -> ?; Mus musculus [Beynon 1981]
- benzoyl-Gly-Gly-Arg-Leu-2-naphthylamide + H2O -> benzoyl-Gly-Gly-Arg + L-Leu-2-naphthylamide; Bos taurus [Orlowski 1981]
- benzyloxycarbonyl-Ala-Gly-Leu-Ala + H2O -> ?; Rattus norvegicus [Jackson 1986]
- benzyloxycarbonyl-Phe-Arg-4-methyl-7-coumarylamide + H2O -> ?; Mus musculus [Beynon 1981]
- beta-amyloid peptide + H2O -> ?; Homo sapiens [Liang 2010]
- beta-endorphin + H2O -> ?; Lactococcus lactis [Lian 1996]
- beta-lipotropin(61-69) + H2O + H2O -> ?; Homo sapiens, Rattus norvegicus, Oryctolagus cuniculus [Erdös 1989]
- beta-neoendorphin + H2O -> ?; Homo sapiens, Rattus norvegicus, Oryctolagus cuniculus, Lactococcus lactis [Erdös 1989, Lian 1996]
- bradykinin + H2O -> ?; Rattus norvegicus, Homo sapiens, Sus scrofa, Oryctolagus cuniculus, Lactococcus lactis [Stephenson 1988, Erdös 1989, Kenny 1985, Turner 1985, Lian 1996, Welches 1993, Sansoe 2006, Webster 2014]
- bradykinin + H2O -> ? (27.8% degradation); Drosophila melanogaster [Meyer 2009]
- casein + H2O -> ?; Mus musculus [Beynon 1981]
- cholecystokinin-8 + H2O -> ?; Homo sapiens, Sus scrofa [Pauwels 1989, Kenny 1985]
- D-Ala2-Leu5-enkephalin + H2O -> ?; Oryctolagus cuniculus [Dion 1997]
- D-Ala2-Leu5-enkephalin + H2O -> Tyr-D-Ala-Gly + Phe-Leu (i.e. Tyr-D-Ala-Gly-Phe-Leu); Homo sapiens, Ascaris suum, Rattus norvegicus, Sus scrofa, Canis lupus familiaris, Mus musculus [Beaumont 1989, Sajid 1995, Zajac 1987, Kenny 1985, Relton 1983, Landry 1993, Malfroy 1982]
- D-Ala2-Leu5-enkephalinamide + H2O -> ?; Sus scrofa [Kenny 1985]
- dansyl-Gly-Trp-Gly + H2O -> dansyl-Gly + Trp-Gly; Rattus norvegicus [Malfroy 1987a]
- dansyl-Gly-Tyr-Gly + H2O -> dansyl-Gly + Tyr-Gly; Rattus norvegicus [Malfroy 1987a]
- dansyl-Gly-Tyr-Gly-NH2 + H2O -> dansyl-Gly + Tyr-Gly-NH2; Rattus norvegicus [Malfroy 1987a]
- dynorphin + H2O -> ?; Homo sapiens, Rattus norvegicus, Oryctolagus cuniculus [Erdös 1989]
- dynorphin + H2O -> ? (dynorphin A-6, A-8, A-9, A-10, A-13 and A-17); Lactococcus lactis [Lian 1996]
- dynorphin A-10 + H2O -> ?; Lactococcus lactis [Lian 1996]

References:
[Beynon 1981] Beynon, R.J.; Shannon, J.D.; Bond, J.S. Purification and characterization of a metallo-endoproteinase from mouse kidney (1981), Biochem. J., 199, 591-598.
[Stephenson 1988] Stephenson, S.L.; Kenny, A.J. The metabolism of neuropeptides. Hydrolysis of peptides by the phosphoramidon-insensitive rat kidney enzyme endopeptidase-2 and by rat microvillar membranes (1988), Biochem. J., 255, 45-51.
[Pauwels 1989] Pauwels, S.; Najdovski, T.; Dimaline, R.; Lee, C.M.; Deschodt-Lanckman, M. Degradation of human gastrin and CCK by endopeptidase 24.11: differential behaviour of the sulphated and unsulphated peptides (1989), Biochim. Biophys. Acta, 996, 82-88.
[Beaumont 1989] Beaumont, A.; Brouet, J.C.; Roques, B.P. Neutral endopeptidase 24.11 and angiotensin converting enzyme like activity in CALLA positive and CALLA negative lymphoid cells (1989), Biochem. Biophys. Res. Commun., 160, 1323-1329.
[Erdös 1989] Erdös, E.G.; Skidgel, R.A. Neutral endopeptidase 24.11 (enkephalinase) and related regulators of peptide hormones (1989), FASEB J., 3, 145-151.
[Isaac 1988] Isaac, R.E. Neuropeptide-degrading endopeptidase activity of locust (Schistocerca gregaria) synaptic membranes (1988), Biochem. J., 255, 843-847.
[Vanneste 1988] Vanneste, Y.; Michel, A.; Dimaline, R.; Najdovski, T.; Deschodt-Lanckman, M. Hydrolysis of alpha-human atrial natriuretic peptide in vitro by human kidney membranes and purified endopeptidase-24.11. Evidence for a novel cleavage site (1988), Biochem. J., 254, 531-537.
[Painter 1988] Painter, R.G.; Dukes, R.; Sullivan, J.; Carter, R.; Erdös, E.G.; Johnson, A.R. Function of neutral endopeptidase on the cell membrane of human neutrophils (1988), J. Biol. Chem., 263, 9456-9461.
[Sajid 1995] Sajid, M.; Isaac, R.E. Identification and properties of a neuropeptide-degrading endopeptidase (neprilysin) of Ascaris suum muscle (1995), Parasitology, 111, 599-608.
[Kanazawa 1992] Kanazawa, M.; Casley, D.J.; Sybertz, E.J.; Haslanger, M.F.; Johnston, C.I. Localization and characterization of neutral metalloendopeptidase (EC 3.4.24.11), the degradative enzyme for atrial natriuretic peptide, in rat kidney using a radioiodinated neutral metalloendopeptidase inhibitor (1992), J. Pharmacol. Exp. Ther., 261, 1231-1237.
[Zajac 1987] Zajac, J.M.; Charnay, Y.; Soleilhac, J.M.; Sales, N.; Roques, B.P. Enkephalin-degrading enzymes and angiotensin-converting enzyme in human and rat meninges (1987), FEBS Lett., 216, 118-122.
[Malfroy 1987a] Malfroy, B.; Burnier, J. New substrates for enkephalinase (neutral endopeptidase) based on fluorescence energy transfer (1987), Biochem. Biophys. Res. Commun., 143, 58-66.
[Jackson 1986] Jackson, D.G.; Hersh, L.B. Reaction of neutral endopeptidase 24.11 (enkephalinase) with arginine reagents (1986), J. Biol. Chem., 261, 8649-8654.
[Vogt-Schaden 1989] Vogt-Schaden, M.; Gagelmann, M.; Hock, D.; Herbst, F.; Forssmann, W.G. Degradation of porcine brain natriuretic peptide (pBNP-26) by endoprotease-24.11 from kidney cortical membranes (1989), Biochem. Biophys. Res. Commun., 161, 1177-1183.
[Dion 1997] Dion, N.; Cohen, P.; Crine, P.; Boileau, G. Characterisation of neprilysin (EC 3.4.24.11) S2 subsite (1997), FEBS Lett., 411, 140-144.
[Kenny 1985] Kenny, A.J.; Bowes, M.A.; Gee, N.S.; Matsas, R. Endopeptidase-24.11: a cell-surface enzyme for metabolizing regulatory peptides (1985), Biochem. Soc. Trans., 13, 293-295.
[Turner 1985] Turner, A.J.; Matsas, R.; Kenny, A.J. Endopeptidase-24.11 and neuropeptide metabolism (1985), Biochem. Soc. Trans., 13, 39-42.
[Matsas 1984a] Matsas, R.; Kenny, A.J.; Turner, A.J. The metabolism of neuropeptides. The hydrolysis of peptides, including enkephalins, tachykinins and their analogues, by endopeptidase-24.11 (1984), Biochem. J., 223, 433-440.
[Matsas 1984b] Matsas, R.; Turner, A.J.; Kenny, A.J. Endopeptidase-24.11 and aminopeptidase activity in brain synaptic membranes are jointly responsible for the hydrolysis of cholecystokinin octapeptide (CCK-8) (1984), FEBS Lett., 175, 124-128.
[Relton 1983] Relton, J.M.; Gee, N.S.; Matsas, R.; Turner, A.J.; Kenny, A.J. Purification of endopeptidase-24.11 ( enkephalinase ) from pig brain by immunoadsorbent chromatography (1983), Biochem. J., 215, 519-523.
[Matsas 1983] Matsas, R.; Fulcher, I.S.; Kenny, A.J.; Turner, A.J. Substance P and [Leu]enkephalin are hydrolyzed by an enzyme in pig caudate synaptic membranes that is identical with the endopeptidase of kidney microvilli (1983), Proc. Natl. Acad. Sci. USA, 80, 3111-3115.
[Lian 1996] Lian, W.; Wu, D.; Konings, W.N.; Mierau, I.; Hersh, L.B. Heterologous expression and characterization of recombinant Lactococcus lactis neutral endopeptidase (neprilysin) (1996), Arch. Biochem. Biophys., 333, 121-126.
[Landry 1993] Landry, C.; Santagata, P.; Bawab, W.; Fournie-Zaluski, M.C.; Roques, B.P.; Vinay, P.; Crine, P. Characterization of neutral endopeptidase 24.11 in dog glomeruli (1993), Biochem. J., 291, 773-779.
[Malfroy 1982] Malfroy, B.; Schwartz, J.C. Properties of enkephalinase from rat kidney: comparison of dipeptidyl-carboxypeptidase and endopeptidase activities (1982), Biochem. Biophys. Res. Commun., 106, 276-285.
[Orlowski 1981] Orlowski, M.; Wilk, S. Purification and specificity of a membrane-bound metalloendopeptidase from bovine pituitaries (1981), Biochemistry, 20, 4942-4950.
[Soleilhac 1996] Soleilhac, J.M.; Lafuma, C.; Porcher, J.M.; Auburtin, G.; Roques, B.P. Characterization of a soluble form of neutral endopeptidase-24.11 (EC 3.4.24.11) in human serum: enhancement of its activity in serum of underground miners exposed to coal dust particles (1996), Eur. J. Clin. Invest., 26, 1011-1017.
[Welches 1993] Welches, W.R.; Broshihan, K.B.; Ferrario, C.M. A comparison of the properties and enzymatic activities of three angiotensin processing enzymes: angiotensin converting enzyme, prolyl endopeptidase and neutral endopeptidase 24.11 (1993), Life Sci., 52, 1461-1480.
[Schulz 1991] Schulz, R.; Sakane, Y.; Berry, C.; Ghai, R. Characterisation of neutral endopeptidase 3.4.24.11 (NEP) in the kidney: comparison between normotensive, genetically hypertensive and experimentally hypertensive rats (1991), J. Enzyme Inhib., 4, 347-358.
[Hupe-Sodmann 1995] Hupe-Sodmann, K.; McGregor, G.P.; Bridenbaugh, R.; Goke, R.; Goke, B.; Thole, H.; Zimmermann, B.; Voigt, K. Characterisation of the processing by human neutral endopeptidase 24.11 of GLP-1(7-36) amide and comparison of the substrate specificity of the enzyme for other glucagon-like peptides (1995), Regul. Pept., 58, 149-156.
[Trebbien 2004] Trebbien, R.; Klarskov, L.; Olesen, M.; Holst, J.J.; Carr, R.D.; Deacon, C.F. Neutral endopeptidase 24.11 is important for the degradation of both endogenous and exogenous glucagon in anesthetized pigs (2004), Am. J. Physiol. Endocrinol. Metab., 287, E431-E438.
[Sansoe 2006] Sansoe, G.; Aragno, M.; Mastrocola, R.; Cutrin, J.C.; Silvano, S.; Mengozzi, G.; Smedile, A.; Rosina, F.; Danni, O.; Rizzetto, M. Overexpression of kidney neutral endopeptidase (EC 3.4.24.11) and renal function in experimental cirrhosis (2006), Am. J. Physiol. Renal Physiol., 290, F1337-F1343.
[Rice 2004] Rice, G.I.; Thomas, D.A.; Grant, P.J.; Turner, A.J.; Hooper, N.M. Evaluation of angiotensin-converting enzyme (ACE), its homologue ACE2 and neprilysin in angiotensin peptide metabolism (2004), Biochem. J., 383, 45-51.
[Walther 2004] Walther, T.; Stepan, H.; Pankow, K.; Becker, M.; Schultheiss, H.P.; Siems, W.E. Biochemical analysis of neutral endopeptidase activity reveals independent catabolism of atrial and brain natriuretic peptide (2004), Biol. Chem., 385, 179-184.
[Kajiyama 2005] Kajiyama, H.; Shibata, K.; Terauchi, M.; Morita, T.; Ino, K.; Mizutani, S.; Kikkawa, F. Neutral endopeptidase 24.11/CD10 suppresses progressive potential in ovarian carcinoma in vitro and in vivo (2005), Clin. Cancer Res., 11, 1798-1808.
[Spanier 2005] Spanier, B.; Stuerzenbaum, S.R.; Holden-Dye, L.M.; Baumeister, R. Caenorhabditis elegans neprilysin NEP-1: an effector of locomotion and pharyngeal pumping (2005), J. Mol. Biol., 352, 429-437.
[Pardossi-Piquard 2006] Pardossi-Piquard, R.; Dunys, J.; Yu, G.; St.George-Hyslop, P.; Alves da Costa, C.; Checler, F. Neprilysin activity and expression are controlled by nicastrin (2006), J. Neurochem., 97, 1052-1056.
[Ayoub 2006] Ayoub, S.; Melzig, M.F. Induction of neutral endopeptidase (NEP) activity of SK-N-SH cells by natural compounds from green tea (2006), J. Pharm. Pharmacol., 58, 495-501.
[Oefner 2007] Oefner, C.; Pierau, S.; Schulz, H.; Dale, G.E. Structural studies of a bifunctional inhibitor of neprilysin and DPP-IV (2007), Acta Crystallogr. Sect. D, 63, 975-981.
[Barros 2007] Barros, N.M.; Campos, M.; Bersanetti, P.A.; Oliveira, V.; Juliano, M.A.; Boileau, G.; Juliano, L.; Carmona, A.K. Neprilysin carboxydipeptidase specificity studies and improvement in its detection with fluorescence energy transfer peptides (2007), Biol. Chem., 388, 447-455.
[Miners 2006] Miners, J.S.; Van Helmond, Z.; Chalmers, K.; Wilcock, G.; Love, S.; Kehoe, P.G. Decreased expression and activity of neprilysin in Alzheimer disease are associated with cerebral amyloid angiopathy (2006), J. Neuropathol. Exp. Neurol., 65, 1012-1021.
[Rose 2009] Rose, J.B.; Crews, L.; Rockenstein, E.; Adame, A.; Mante, M.; Hersh, L.B.; Gage, F.H.; Spencer, B.; Potkar, R.; Marr, R.A.; Masliah, E. Neuropeptide Y fragments derived from neprilysin processing are neuroprotective in a transgenic model of Alzheimer's disease (2009), J. Neurosci., 29, 1115-1125.
[Betts 2008] Betts, V.; Leissring, M.A.; Dolios, G.; Wang, R.; Selkoe, D.J.; Walsh, D.M. Aggregation and catabolism of disease-associated intra-Abeta mutations: reduced proteolysis of AbetaA21G by neprilysin (2008), Neurobiol. Dis., 31, 442-450.
[Liang 2010] Liang, K.; Yang, L.; Yin, C.; Xiao, Z.; Zhang, J.; Liu, Y.; Huang, J. Estrogen stimulates degradation of beta-amyloid peptide by up-regulating neprilysin (2010), J. Biol. Chem., 285, 935-942.
[Meyer 2009] Meyer, H.; Panz, M.; Zmojdzian, M.; Jagla, K.; Paululat, A. Neprilysin 4, a novel endopeptidase from Drosophila melanogaster, displays distinct substrate specificities and exceptional solubility states (2009), J. Exp. Biol., 212, 3673-3683.
[Groubman 2010] Groubman, M.A.; Kamanina, Y.V.; Petrushanko, I.I.u.; Rubtsov, A.M.; Lopina, O.D. Neutral endopeptidase neprilysin is copurified with Na,K-ATPase from rabbit outer medulla and hydrolyzes its alpha-subunit (2010), Biochemistry (Moscow), 75, 1281-1284.
[Chen 2010] Chen, P.T.; Liao, T.Y.; Hu, C.J.; Wu, S.T.; Wang, S.S.; Chen, R.P. A highly sensitive peptide substrate for detecting two Ass-degrading enzymes: neprilysin and insulin-degrading enzyme (2010), J. Neurosci. Methods, 190, 57-62.
[Leuchte 2015] Leuchte, H.H.; Prechtl, C.; Callegari, J.; Meis, T.; Haziraj, S.; Bevec, D.; Behr, J. Augmentation of the effects of vasoactive intestinal peptide aerosol on pulmonary hypertension via coapplication of a neutral endopeptidase 24.11 inhibitor (2015), Am. J. Physiol. Lung Cell Mol. Physiol., 308, L563-L568.
[Kuruppu 2014] Kuruppu, S.; Rajapakse, N.W.; Minond, D.; Smith, A.I. Production of soluble neprilysin by endothelial cells (2014), Biochem. Biophys. Res. Commun., 446, 423-427.
[Park 2013] Park, M.H.; Lee, J.K.; Choi, S.; Ahn, J.; Jin, H.K.; Park, J.S.; Bae, J.S. Recombinant soluble neprilysin reduces amyloid-beta accumulation and improves memory impairment in Alzheimers disease mice (2013), Brain Res., 1529, 113-124.
[Marr 2014] Marr, R.A.; Hafez, D.M. Amyloid-beta and Alzheimers disease: the role of neprilysin-2 in amyloid-beta clearance (2014), Front. Aging Neurosci., 6, 187.
[Pope 2014] Pope, D.; Madura, J.D.; Cascio, M. beta-Amyloid and neprilysin computational studies identify critical residues implicated in binding specificity (2014), J. Chem. Inf. Model., 54, 1157-1165.
[Sato 2012] Sato, K.; Tanabe, C.; Yonemura, Y.; Watahiki, H.; Zhao, Y.; Yagishita, S.; Ebina, M.; Suo, S.; Futai, E.; Murata, M.; Ishiura, S. Localization of mature neprilysin in lipid rafts (2012), J. Neurosci. Res., 90, 870-877.
[Sexton 2012] Sexton, T.; Hitchcook, L.J.; Rodgers, D.W.; Bradley, L.H.; Hersh, L.B. Active site mutations change the cleavage specificity of neprilysin (2012), PLoS ONE, 7, e32343.
[Morisaki 2013] Morisaki, N.; Ohuchi, A.; Moriwaki, S. The role of neprilysin in regulating the hair cycle (2013), PLoS ONE, 8, e55947.
[Webster 2014] Webster, C.I.; Burrell, M.; Olsson, L.L.; Fowler, S.B.; Digby, S.; Sandercock, A.; Snijder, A.; Tebbe, J.; Haupts, U.; Grudzinska, J.; Jermutus, L.; Andersson, C. Engineering neprilysin activity and specificity to create a novel therapeutic for Alzheimers disease (2014), PLoS ONE, 9, e104001.
[Chin-Chan 2015] Chin-Chan, M.; Segovia, J.; Quintanar, L.; Arcos-Lopez, T.; Hersh, L.B.; Chow, K.M.; Rodgers, D.W.; Quintanilla-Vega, B. Mercury reduces the enzymatic activity of neprilysin in differentiated SH-SY5Y cells (2015), Toxicol. Sci., 145, 128-137.
[Poras 2017] Poras, H.; Patouret, R.; Leiris, S.; Ouimet, T.; Fournie-Zaluski, M.C.; Roques, B.P. Substituted alpha-mercaptoketones, new types of specific neprilysin inhibitors (2017), Bioorg. Med. Chem. Lett., 27, 3883-3890 .
[McKinnie 2016] McKinnie, S.M.; Fischer, C.; Tran, K.M.; Wang, W.; Mosquera, F.; Oudit, G.Y.; Vederas, J.C. The metalloprotease neprilysin degrades and inactivates apelin peptides (2016), ChemBioChem, 17, 1495-1498 .
[Hornung 2019] Hornung, K.; Zampar, S.; Engel, N.; Klafki, H.; Liepold, T.; Bayer, T.A.; Wiltfang, J.; Jahn, O.; Wirths, O. N-terminal truncated Abeta4-42 is a substrate for neprilysin degradation in vitro and in vivo (2019), J. Alzheimers Dis., 67, 849-858 .
[Moss 2018] Moss, S.; Subramanian, V.; Acharya, K.R. High resolution crystal structure of substrate-free human neprilysin (2018), J. Struct. Biol., 204, 19-25 .
[Ul-Haq 2016] Ul-Haq, Z.; Usmani, S.; Iqbal, S.; Zia, S.R. In silico based investigation of dynamic variations in neprilysin (NEP and NEP2) proteins for extracting the point of specificity (2016), Mol. Biosyst., 12, 1024-1036 .
[Becker 2018] Becker, M.; Moore, A.; Naughton, M.; Boland, B.; Siems, W.E.; Walther, T. Neprilysin degrades murine amyloid-beta (Abeta) more efficiently than human Abeta further implication for species-specific amyloid accumulation (2018), Neurosci. Lett., 686, 74-79 .
[Chen 2016] Chen, P.T.; Chen, C.L.; Lin, L.T.; Lo, C.H.; Hu, C.J.; Chen, R.P.; Wang, S.S. Design of peptide substrate for sensitively and specifically detecting two Abeta-degrading enzymes neprilysin and angiotensin-converting enzyme (2016), PLoS ONE, 11, e0153360 .
[Burrell 2016] Burrell, M.; Henderson, S.J.; Ravnefjord, A.; Schweikart, F.; Fowler, S.B.; Witt, S.; Hansson, K.M.; Webster, C.I. Neprilysin inhibits coagulation through proteolytic inactivation of fibrinogen (2016), PLoS ONE, 11, e0158114 .
[Schiering 2016] Schiering, N.; DArcy, A.; Villard, F.; Ramage, P.; Logel, C.; Cumin, F.; Ksander, G.M.; Wiesmann, C.; Karki, R.G.; Mogi, M. Structure of neprilysin in complex with the active metabolite of sacubitril (2016), Sci. Rep., 6, 27909 .